VASH1
Organism: Homo sapiens

Complexes listed under this subunit:
1. VASH1 x2, SVBP x2 [PDB; PDB:6lpg, PDB:6nvq, PDB:6ocg, PDB:6j8n, PDB:6j4u, PDB:6j9h, PDB:6och, PDB:6ocf]